Organism: Saccharomyces cerevisiae S288C
EC: 3.6.1.52, 3.6.1.60, 3.6.1.10
Location: Cytoplasm. Nucleus
General function: Involved in hydrolase activity
Specific function: May eliminate potentially toxic dinucleoside polyphosphates during sporulation. Most active against diadenosine 5',5'''-P1,P6-hexaphosphate (Ap6A). Can also hydrolyze diadenosine 5',5'''-P1,P5-pentaphosphate (Ap5A), adenosine 5'-pentaphosphate, and adenosine 5'-tetraphosphate are also substrates, but not diadenosine 5',5'''-P1,P4-tetraphosphate (Ap4A) or other dinucleotides, mononucleotides, nucleotide sugars, or nucleotide alcohols. Also cleaves a beta-phosphate from the diphosphate groups in PP-InsP5 (diphosphoinositol pentakisphosphate) and [PP]2-InsP4 (bisdiphosphoinositol tetrakisphosphate)

## Reactions
5,6-Bis(diphospho)-1D-myo-inositol tetrakisphosphate + water => hydron + phosphate + Inositol 1,3,4,5,6-pentakisphosphate [cytoplasm] (PMID 19321003, 10419486)
water + 4-Diphospho-1D-myo-inositol pentakisphosphate <=> Myo-Inositol hexakisphosphate + phosphate + hydron
5-Diphosphoinositol pentakisphosphate + water => Myo-Inositol hexakisphosphate + phosphate + hydron
water + 6-Diphospho-1D-myo-inositol pentakisphosphate <=> Myo-Inositol hexakisphosphate + phosphate + hydron

## Metabolites
5-Diphosphoinositol pentakisphosphate; Myo-Inositol hexakisphosphate; 4-Diphospho-1D-myo-inositol pentakisphosphate; 5,6-Bis(diphospho)-1D-myo-inositol tetrakisphosphate; 6-Diphospho-1D-myo-inositol pentakisphosphate; hydron; water; phosphate; Inositol 1,3,4,5,6-pentakisphosphate

## Gene Ontology
Function: hydrolase activity; catalytic activity

## References
PMID 8972579, PMID 9169874, PMID 17322287, PMID 10085096, PMID 10419486, PMID 14562095, PMID 14562106, PMID 18407956

Protein: Diphosphoinositol polyphosphate phosphohydrolase DDP1 (DDP1, YOR163W, UniProt Q99321); also called Diadenosine 5',5'''-P1,P6-hexaphosphate hydrolase, AP6A hydrolase, Diadenosine and diphosphoinositol polyphosphate phosphohydrolase 1